MNXR132754: beta-lactamase

Reaction: biapenem (MNXM44232) + H2O (WATER) = Substituted beta-amino acid (MNXM740674)
Not balanced or not checked.
Compounds:
- biapenem (MNXM44232; chebi:3089), C15H18N4O4S, charge 0, SMILES C[C@@H](O)[C@H]1C(=O)N2C(C(=O)[O-])=C(SC3CN4C=NC=[N+]4C3)[C@H](C)[C@H]12
- H2O (WATER; mnx:WATER), H2O, charge 0, SMILES [H]O[H]
- Substituted beta-amino acid (MNXM740674; sabiorkM:6865)
EC numbers: 3.5.2.6 (beta-lactamase)

The same reaction in each source database:
- SABIO-RK 6489: H2O + Biapenem = Substituted beta-amino acid
